Granular layer
Organism: Homo sapiens
Source: UniProt tissue, tissue

Members (6):
1. A2ML1, ACAD9, DSC3, DSG1, DSG3, PNPLA1